Reaction: acyl-CoA:2-acylglycerol O-acyltransferase
KEGG reaction R03755

[Equation]
Acyl-CoA + 1-Acylglycerol <=> CoA + 1,2-Diacyl-sn-glycerol

[Compounds]
  CoA (C00010, C21H36N7O16P3S)
  Acyl-CoA (C00040, C22H35N7O17P3SR)
  1,2-Diacyl-sn-glycerol (C00641, C5H6O5R2)
  1-Acylglycerol (C01885, C4H7O4R)

[Substrate-product pairs]
  CoA / Acyl-CoA (RC00004)
  1,2-Diacyl-sn-glycerol / 1-Acylglycerol (RC00037)

[Pathways]
  Glycerolipid metabolism (map00561)
  Metabolic pathways (map01100)

[Enzymes]
  2-acylglycerol O-acyltransferase (EC 2.3.1.22)

[Orthologs]
  2-acylglycerol O-acyltransferase 3 (MOGAT3, MGAT3, K14456): human MOGAT3
  2-acylglycerol O-acyltransferase 2 (MOGAT2, MGAT2, K14457): human MOGAT2; budding yeast DGA1
  2-acylglycerol O-acyltransferase 1 (MOGAT1, MGAT1, K14458): human MOGAT1
  DGAT1/2-independent enzyme synthesizing storage lipids (TMEM68, DIESL, K29025): human TMEM68
